Organism: Arabidopsis thaliana
Source: AraCyc PMN 17

Reaction steps:
1. NAD+ + ATP => H+ + NADP+ + ADP (EC 2.7.1, 2.7.1.23)
   enzyme: NAD kinase, encoded by NADK2 (AT1G21640), NADK1 (AT3G21070.1)
   enzyme: enzyme, encoded by AT1G04280, AT2G30630, AT3G21080, AT1G06750
   enzyme: NADK3 subunit, encoded by NADK3 (AT1G78590.1)

Genes (7): NADK2, AT1G04280, AT2G30630, NADK1, NADK3, AT3G21080, AT1G06750

The pathway described above is: NADP biosynthesis

Identifier: PWY-8148
Pathway class: NAD Metabolism
Linked pathways: NAD+ -> NAD Biosynthesis
References: PMID 18391451

Summary:
General Background NAD+ and NADP+ are dinucleotides containing one nicotinamide base and one adenine base. Each nucleotide is connected to a ribose sugar at position 1, and the two riboses are connected at their 5 position via a diphosphate. The only difference between the two is that in NADP there is an additional phosphate group at the 2' position of the ribose that carries the adenine moiety. These molecules are biological carriers of reductive equivalents (i.e. high potential electrons). Most of the time they function as cosubstrates, and in some cases they function as cofactors. They are often referred to by the obsolete term "coenzymes". The most common function of NAD+ is to accept two electrons and a proton (a hydride ion) from a substrate that is being oxidized. This reduction converts NAD+ to NADH, the reduced form. NADH then diffuses or is transported to a terminal oxidase, where the electrons are passed on, regenerating the oxidized form. NADPH, on the other hand, is mostly involved in biosynthetic reactions, where it serves as an electron donor. NADPH is formed by reduction of NADP+, which occurs by different mechanisms in different types of organisms. In photosynthetic organisms NADP+ is reduced by photosystem I. In heterotrophic organisms it is reduced by central metabolism processes such as the pentose phosphate pathway (see pentose phosphate pathway (oxidative branch) I). About This Pathway Cells have dedicated pathway for production of NAD. The conversion of NAD to NADP is catalyzed by EC 2.7.1.23, one of the key enzymes regulating the balance of NAD(H) and NADP(H). NAD kinase was discovered in 1950 by Arthur Kornberg, who partially purified it from the yeast Saccharomyces cerevisiae. It was later found in organisms from all kingdoms, from bacteria to mammals. The gene encoding the enzyme was identified in 2000. All characterized NAD kinases show homomultimer (homodimer, homotetramer, homohexamer, or homooctamer) structures. However, they have been divided into three classes based on the following criteria: NAD kinases from Gram-positive bacteria and archaea phosphorylate both NAD+ and NADH and can utilize both ATP and polyphosphate as the phosphoryl donor [PMID 11006082]; NAD kinases from eukaryotes can also phosphorylate both NAD+ and NADH, but utilize only ATP; NAD kinases from Gram-negative bacteria phosphorylate only NAD+ and can use only ATP [PMID 18391451]. Another enzyme, EC 2.7.1.86, is specific to NADH and has only been found in fungi and plants [PMID 4335000, 12912900]. In organisms that contain a single gene encoding the enzyme, a mutation is lethal. However, some organisms, such as the plant Arabidopsis thaliana and the yeast Saccharomyces cerevisiae, possess multiple genes that encode different isozymes [PMID 15247403, 15978040]. Structure-function relationships in NAD kinases from archaea, bacteria, and eukaryotes have been reviewed [PMID 16842123, 18391451, 19430699].
